# Fatty acid biosynthesis - Homo sapiens (human)
KEGG pathway hsa00061
Organism: Homo sapiens (human) (Eukaryotes > Animals > Mammals > Primates)
Class: Metabolism > Lipid metabolism

Fatty acid biosynthesis, elongation (module M00083, complete in this genome)
Step 1: Acetyl-[acyl-carrier protein] + Malonyl-[acyl-carrier protein] => Acetoacetyl-[acp]. Acetyl-[acyl-carrier protein] + Malonyl-[acyl-carrier protein] <=> Acetoacetyl-[acp] + CO2 + Acyl-carrier protein (R04355, EC 2.3.1.179, 2.3.1.85). Catalysed by fatty acid synthase, animal type: FASN (2194); 3-oxoacyl-[acyl-carrier-protein] synthase II: OXSM (54995).
Step 2: Acetoacetyl-[acp] <=> (3R)-3-Hydroxybutanoyl-[acyl-carrier protein]. (3R)-3-Hydroxybutanoyl-[acyl-carrier protein] + NADP+ <=> Acetoacetyl-[acp] + NADPH + H+ (R04533, EC 2.3.1.85, 1.1.1.-). Catalysed by fatty acid synthase, animal type: FASN; carbonyl reductase 4 / 3-oxoacyl-[acyl-carrier protein] reductase beta subunit: CBR4 (84869).
Step 3: (3R)-3-Hydroxybutanoyl-[acyl-carrier protein] <=> But-2-enoyl-[acyl-carrier protein]. (3R)-3-Hydroxybutanoyl-[acyl-carrier protein] <=> But-2-enoyl-[acyl-carrier protein] + H2O (R04428, EC 2.3.1.85, 4.2.1.-). Catalysed by fatty acid synthase, animal type: FASN; 3-hydroxyacyl-thioester dehydratase, animal type: HTD2 (109703458).
Step 4: But-2-enoyl-[acyl-carrier protein] <=> Butyryl-[acp]. Butyryl-[acp] + NADP+ <=> But-2-enoyl-[acyl-carrier protein] + NADPH + H+ (R04430, EC 2.3.1.85, 1.3.1.-). Catalysed by fatty acid synthase, animal type: FASN; mitochondrial enoyl-[acyl-carrier protein] reductase / trans-2-enoyl-CoA reductase: MECR (51102).
Step 5: Butyryl-[acp] + Malonyl-[acyl-carrier protein] => 3-Oxohexanoyl-[acp]. Butyryl-[acp] + Malonyl-[acyl-carrier protein] <=> 3-Oxohexanoyl-[acp] + CO2 + Acyl-carrier protein (R04952, EC 2.3.1.179, 2.3.1.85). Catalysed by fatty acid synthase, animal type: FASN; 3-oxoacyl-[acyl-carrier-protein] synthase II: OXSM.
Step 6: 3-Oxohexanoyl-[acp] <=> (3R)-3-Hydroxyhexanoyl-[acyl-carrier protein]. (3R)-3-Hydroxyhexanoyl-[acyl-carrier protein] + NADP+ <=> 3-Oxohexanoyl-[acp] + NADPH + H+ (R04953, EC 2.3.1.85, 1.1.1.-). Catalysed by fatty acid synthase, animal type: FASN; carbonyl reductase 4 / 3-oxoacyl-[acyl-carrier protein] reductase beta subunit: CBR4.
Step 7: (3R)-3-Hydroxyhexanoyl-[acyl-carrier protein] <=> trans-Hex-2-enoyl-[acp]. (3R)-3-Hydroxyhexanoyl-[acyl-carrier protein] <=> trans-Hex-2-enoyl-[acp] + H2O (R04954, EC 2.3.1.85, 4.2.1.-). Catalysed by fatty acid synthase, animal type: FASN; 3-hydroxyacyl-thioester dehydratase, animal type: HTD2.
Step 8: trans-Hex-2-enoyl-[acp] <=> Hexanoyl-[acp]. Hexanoyl-[acp] + NADP+ <=> trans-Hex-2-enoyl-[acp] + NADPH + H+ (R04956, EC 2.3.1.85, 1.3.1.-). Catalysed by fatty acid synthase, animal type: FASN; mitochondrial enoyl-[acyl-carrier protein] reductase / trans-2-enoyl-CoA reductase: MECR.
Step 9: Hexanoyl-[acp] + Malonyl-[acyl-carrier protein] => 3-Oxooctanoyl-[acp]. Hexanoyl-[acp] + Malonyl-[acyl-carrier protein] <=> 3-Oxooctanoyl-[acp] + CO2 + Acyl-carrier protein (R04957, EC 2.3.1.179, 2.3.1.85). Catalysed by fatty acid synthase, animal type: FASN; 3-oxoacyl-[acyl-carrier-protein] synthase II: OXSM.
Step 10: 3-Oxooctanoyl-[acp] <=> (3R)-3-Hydroxyoctanoyl-[acyl-carrier protein]. (3R)-3-Hydroxyoctanoyl-[acyl-carrier protein] + NADP+ <=> 3-Oxooctanoyl-[acp] + NADPH + H+ (R04536, EC 2.3.1.85, 1.1.1.-). Catalysed by fatty acid synthase, animal type: FASN; carbonyl reductase 4 / 3-oxoacyl-[acyl-carrier protein] reductase beta subunit: CBR4.
Step 11: (3R)-3-Hydroxyoctanoyl-[acyl-carrier protein] <=> trans-Oct-2-enoyl-[acp]. (3R)-3-Hydroxyoctanoyl-[acyl-carrier protein] <=> trans-Oct-2-enoyl-[acp] + H2O (R04537, EC 2.3.1.85, 4.2.1.-). Catalysed by fatty acid synthase, animal type: FASN; 3-hydroxyacyl-thioester dehydratase, animal type: HTD2.
Step 12: trans-Oct-2-enoyl-[acp] <=> Octanoyl-[acp]. Octanoyl-[acp] + NADP+ <=> trans-Oct-2-enoyl-[acp] + NADPH + H+ (R04959, EC 2.3.1.85, 1.3.1.-). Catalysed by fatty acid synthase, animal type: FASN; mitochondrial enoyl-[acyl-carrier protein] reductase / trans-2-enoyl-CoA reductase: MECR.
Step 13: Octanoyl-[acp] + Malonyl-[acyl-carrier protein] => 3-Oxodecanoyl-[acp]. Octanoyl-[acp] + Malonyl-[acyl-carrier protein] <=> 3-Oxodecanoyl-[acp] + CO2 + Acyl-carrier protein (R04960, EC 2.3.1.179, 2.3.1.85). Catalysed by fatty acid synthase, animal type: FASN; 3-oxoacyl-[acyl-carrier-protein] synthase II: OXSM.
Step 14: 3-Oxodecanoyl-[acp] <=> (3R)-3-Hydroxydecanoyl-[acyl-carrier protein]. (3R)-3-Hydroxydecanoyl-[acyl-carrier protein] + NADP+ <=> 3-Oxodecanoyl-[acp] + NADPH (R04534, EC 2.3.1.85, 1.1.1.-). Catalysed by fatty acid synthase, animal type: FASN; carbonyl reductase 4 / 3-oxoacyl-[acyl-carrier protein] reductase beta subunit: CBR4.
Step 15: (3R)-3-Hydroxydecanoyl-[acyl-carrier protein] <=> trans-Dec-2-enoyl-[acp]. (3R)-3-Hydroxydecanoyl-[acyl-carrier protein] <=> trans-Dec-2-enoyl-[acp] + H2O (R04535, EC 2.3.1.85, 4.2.1.-). Catalysed by fatty acid synthase, animal type: FASN; 3-hydroxyacyl-thioester dehydratase, animal type: HTD2.
Step 16: trans-Dec-2-enoyl-[acp] <=> Decanoyl-[acp]. Decanoyl-[acp] + NADP+ <=> trans-Dec-2-enoyl-[acp] + NADPH + H+ (R04962, EC 2.3.1.85, 1.3.1.-). Catalysed by fatty acid synthase, animal type: FASN; mitochondrial enoyl-[acyl-carrier protein] reductase / trans-2-enoyl-CoA reductase: MECR.
Step 17: Decanoyl-[acp] + Malonyl-[acyl-carrier protein] => 3-Oxododecanoyl-[acp]. Decanoyl-[acp] + Malonyl-[acyl-carrier protein] <=> 3-Oxododecanoyl-[acp] + CO2 + Acyl-carrier protein (R04963, EC 2.3.1.179, 2.3.1.85). Catalysed by fatty acid synthase, animal type: FASN; 3-oxoacyl-[acyl-carrier-protein] synthase II: OXSM.
Step 18: 3-Oxododecanoyl-[acp] <=> (3R)-3-Hydroxydodecanoyl-[acyl-carrier protein]. (3R)-3-Hydroxydodecanoyl-[acyl-carrier protein] + NADP+ <=> 3-Oxododecanoyl-[acp] + NADPH + H+ (R04964, EC 2.3.1.85, 1.1.1.-). Catalysed by fatty acid synthase, animal type: FASN; carbonyl reductase 4 / 3-oxoacyl-[acyl-carrier protein] reductase beta subunit: CBR4.
Step 19: (3R)-3-Hydroxydodecanoyl-[acyl-carrier protein] <=> trans-Dodec-2-enoyl-[acp]. (3R)-3-Hydroxydodecanoyl-[acyl-carrier protein] <=> trans-Dodec-2-enoyl-[acp] + H2O (R04965, EC 2.3.1.85, 4.2.1.-). Catalysed by fatty acid synthase, animal type: FASN; 3-hydroxyacyl-thioester dehydratase, animal type: HTD2.
Step 20: trans-Dodec-2-enoyl-[acp] <=> Dodecanoyl-[acyl-carrier protein]. Dodecanoyl-[acyl-carrier protein] + NADP+ <=> trans-Dodec-2-enoyl-[acp] + NADPH + H+ (R04725, EC 2.3.1.85, 1.3.1.-). Catalysed by fatty acid synthase, animal type: FASN; mitochondrial enoyl-[acyl-carrier protein] reductase / trans-2-enoyl-CoA reductase: MECR.
Step 21: Dodecanoyl-[acyl-carrier protein] + Malonyl-[acyl-carrier protein] => 3-Oxotetradecanoyl-[acp]. Dodecanoyl-[acyl-carrier protein] + Malonyl-[acyl-carrier protein] <=> 3-Oxotetradecanoyl-[acp] + CO2 + Acyl-carrier protein (R04726, EC 2.3.1.179, 2.3.1.85). Catalysed by fatty acid synthase, animal type: FASN; 3-oxoacyl-[acyl-carrier-protein] synthase II: OXSM.
Step 22: 3-Oxotetradecanoyl-[acp] <=> (3R)-3-Hydroxytetradecanoyl-[acyl-carrier protein]. (3R)-3-Hydroxytetradecanoyl-[acyl-carrier protein] + NADP+ <=> 3-Oxotetradecanoyl-[acp] + NADPH + H+ (R04566, EC 2.3.1.85, 1.1.1.-). Catalysed by fatty acid synthase, animal type: FASN; carbonyl reductase 4 / 3-oxoacyl-[acyl-carrier protein] reductase beta subunit: CBR4.
Step 23: (3R)-3-Hydroxytetradecanoyl-[acyl-carrier protein] <=> trans-Tetradec-2-enoyl-[acp]. (3R)-3-Hydroxytetradecanoyl-[acyl-carrier protein] <=> trans-Tetradec-2-enoyl-[acp] + H2O (R04568, EC 2.3.1.85, 4.2.1.-). Catalysed by fatty acid synthase, animal type: FASN; 3-hydroxyacyl-thioester dehydratase, animal type: HTD2.
Step 24: trans-Tetradec-2-enoyl-[acp] <=> Tetradecanoyl-[acp]. Tetradecanoyl-[acp] + NADP+ <=> trans-Tetradec-2-enoyl-[acp] + NADPH + H+ (R04967, EC 2.3.1.85, 1.3.1.-). Catalysed by fatty acid synthase, animal type: FASN; mitochondrial enoyl-[acyl-carrier protein] reductase / trans-2-enoyl-CoA reductase: MECR.
Step 25: Tetradecanoyl-[acp] + Malonyl-[acyl-carrier protein] => 3-Oxohexadecanoyl-[acp]. Tetradecanoyl-[acp] + Malonyl-[acyl-carrier protein] <=> 3-Oxohexadecanoyl-[acp] + CO2 + Acyl-carrier protein (R04968, EC 2.3.1.179, 2.3.1.85). Catalysed by fatty acid synthase, animal type: FASN; 3-oxoacyl-[acyl-carrier-protein] synthase II: OXSM.
Step 26: 3-Oxohexadecanoyl-[acp] <=> (3R)-3-Hydroxypalmitoyl-[acyl-carrier protein]. (3R)-3-Hydroxypalmitoyl-[acyl-carrier protein] + NADP+ <=> 3-Oxohexadecanoyl-[acp] + NADPH + H+ (R04543, EC 2.3.1.85, 1.1.1.-). Catalysed by fatty acid synthase, animal type: FASN; carbonyl reductase 4 / 3-oxoacyl-[acyl-carrier protein] reductase beta subunit: CBR4.
Step 27: (3R)-3-Hydroxypalmitoyl-[acyl-carrier protein] <=> trans-Hexadec-2-enoyl-[acp]. (3R)-3-Hydroxypalmitoyl-[acyl-carrier protein] <=> trans-Hexadec-2-enoyl-[acp] + H2O (R04544, EC 2.3.1.85, 4.2.1.-). Catalysed by fatty acid synthase, animal type: FASN; 3-hydroxyacyl-thioester dehydratase, animal type: HTD2.
Step 28: trans-Hexadec-2-enoyl-[acp] <=> Hexadecanoyl-[acp]. Hexadecanoyl-[acp] + NADP+ <=> trans-Hexadec-2-enoyl-[acp] + NADPH + H+ (R04970, EC 2.3.1.85, 1.3.1.-). Catalysed by fatty acid synthase, animal type: FASN; mitochondrial enoyl-[acyl-carrier protein] reductase / trans-2-enoyl-CoA reductase: MECR.

Fatty acid biosynthesis, initiation (module M00082, complete in this genome)
Step 1: Acetyl-CoA <=> Malonyl-CoA. ATP + Acetyl-CoA + HCO3- <=> ADP + Orthophosphate + Malonyl-CoA (R00742, EC 6.4.1.2). Catalysed by acetyl-CoA carboxylase / biotin carboxylase 2: ACACB (32); acetyl-CoA carboxylase / biotin carboxylase 1: ACACA (31), ACACB (32).
Step 2: Malonyl-CoA => Malonyl-[acyl-carrier protein]. Malonyl-CoA + Acyl-carrier protein <=> CoA + Malonyl-[acyl-carrier protein] (R01626, EC 2.3.1.39, 2.3.1.85). Catalysed by [acyl-carrier-protein] S-malonyltransferase: MCAT (27349); fatty acid synthase, animal type: FASN.
Step 3: From the substrate of step 1: Acetyl-CoA => Acetyl-[acyl-carrier protein]. Acetyl-CoA + Acyl-carrier protein <=> CoA + Acetyl-[acyl-carrier protein] (R01624, EC 2.3.1.85). Catalysed by fatty acid synthase, animal type: FASN.
Step 4: Acetyl-[acyl-carrier protein] + Malonyl-[acyl-carrier protein] => Acetoacetyl-[acp]. Reaction R04355 (FASN, OXSM), as in step 1 of module M00083.

Further reactions
* Hexadecanoic acid => Palmitoyl-CoA. ATP + Hexadecanoic acid + CoA <=> AMP + Palmitoyl-CoA + Diphosphate (R01280, EC 6.2.1.3). Catalysed by long-chain-fatty-acid---CoA ligase: ACSL1 (2180), ACSL3 (2181), ACSL4 (2182), ACSL6 (23305), ACSL5 (51703); long-chain-fatty-acid---CoA ligase: ACSBG1 (23205), ACSBG2 (81616).
* Acyl-[acyl-carrier protein] + Malonyl-[acyl-carrier protein] => 3-Oxoacyl-[acyl-carrier protein]. Acyl-[acyl-carrier protein] + Malonyl-[acyl-carrier protein] <=> 3-Oxoacyl-[acyl-carrier protein] + CO2 + Acyl-carrier protein (R02768, EC 2.3.1.179). Catalysed by 3-oxoacyl-[acyl-carrier-protein] synthase II: OXSM.
* 3-Oxoacyl-[acyl-carrier protein] <=> (3R)-3-Hydroxyacyl-[acyl-carrier protein]. (3R)-3-Hydroxyacyl-[acyl-carrier protein] + NADP+ <=> 3-Oxoacyl-[acyl-carrier protein] + NADPH + H+ (R02767, EC 1.1.1.-). Catalysed by carbonyl reductase 4 / 3-oxoacyl-[acyl-carrier protein] reductase beta subunit: CBR4.
* (3R)-3-Hydroxyacyl-[acyl-carrier protein] <=> trans-2,3-Dehydroacyl-[acyl-carrier protein]. (3R)-3-Hydroxyacyl-[acyl-carrier protein] <=> trans-2,3-Dehydroacyl-[acyl-carrier protein] + H2O (R10208, EC 4.2.1.-). Catalysed by 3-hydroxyacyl-thioester dehydratase, animal type: HTD2.
* trans-2,3-Dehydroacyl-[acyl-carrier protein] <=> Acyl-[acyl-carrier protein]. Acyl-[acyl-carrier protein] + NADP+ <=> trans-2,3-Dehydroacyl-[acyl-carrier protein] + NADPH + H+ (R01404, EC 1.3.1.-). Catalysed by fatty acid synthase, animal type: FASN; mitochondrial enoyl-[acyl-carrier protein] reductase / trans-2-enoyl-CoA reductase: MECR.
* Hexadecanoyl-[acp] + Malonyl-[acyl-carrier protein] => 3-Oxostearoyl-[acp]. Hexadecanoyl-[acp] + Malonyl-[acyl-carrier protein] <=> 3-Oxostearoyl-[acp] + Acyl-carrier protein + CO2 (R07762, EC 2.3.1.179). Catalysed by 3-oxoacyl-[acyl-carrier-protein] synthase II: OXSM.
* Octanoyl-[acp] => Octanoic acid. Octanoyl-[acp] + H2O <=> Acyl-carrier protein + Octanoic acid (R08157, EC 3.1.2.21). Catalysed by medium-chain acyl-[acyl-carrier-protein] hydrolase: OLAH (55301).
* Decanoyl-[acp] => Decanoic acid. Decanoyl-[acp] + H2O <=> Acyl-carrier protein + Decanoic acid (R08158, EC 3.1.2.21). Catalysed by medium-chain acyl-[acyl-carrier-protein] hydrolase: OLAH.
* Dodecanoyl-[acyl-carrier protein] => Dodecanoic acid. Dodecanoyl-[acyl-carrier protein] + H2O <=> Acyl-carrier protein + Dodecanoic acid (R04014, EC 3.1.2.21). Catalysed by medium-chain acyl-[acyl-carrier-protein] hydrolase: OLAH.
* Tetradecanoyl-[acp] => Tetradecanoic acid. Tetradecanoyl-[acp] + H2O <=> Acyl-carrier protein + Tetradecanoic acid (R08159, EC 3.1.2.14). Catalysed by fatty acid synthase, animal type: FASN.
* Hexadecanoyl-[acp] => Hexadecanoic acid. Hexadecanoyl-[acp] + H2O <=> Acyl-carrier protein + Hexadecanoic acid (R01706, EC 2.3.1.85). Catalysed by fatty acid synthase, animal type: FASN.
* Malonyl-CoA + Acetyl-CoA => Long-chain fatty acid. Acetyl-CoA + n Malonyl-CoA + 2n NADPH + 2n H+ <=> Long-chain fatty acid + n CO2 + 2n NADP+ + (n+1) CoA + n H2O (R05188, EC 2.3.1.85). Catalysed by fatty acid synthase, animal type: FASN.
* Long-chain fatty acid => Long-chain acyl-CoA. ATP + Long-chain fatty acid + CoA <=> AMP + Diphosphate + Long-chain acyl-CoA (R00390, EC 6.2.1.3). Catalysed by long-chain-fatty-acid---CoA ligase: ACSL1, ACSL3, ACSL4, ACSL6, ACSL5; long-chain-fatty-acid---CoA ligase: ACSBG1, ACSBG2.
* Malonate => Malonyl-CoA. ATP + Malonate + CoA <=> AMP + Diphosphate + Malonyl-CoA (R12300, EC 6.2.1.76, 6.2.1.-). Catalysed by malonyl-CoA/methylmalonyl-CoA synthetase: ACSF3 (197322).
* Long-chain acyl-[acyl-carrier protein] => Long-chain fatty acid. Long-chain acyl-[acyl-carrier protein] + H2O <=> Acyl-carrier protein + Long-chain fatty acid (R12329, EC 3.1.2.21). Catalysed by medium-chain acyl-[acyl-carrier-protein] hydrolase: OLAH.

Other genes on the map
* HSD17B8 (7923): hydroxysteroid 17-beta dehydrogenase 8 [K13370; EC 1.1.1.62, 1.1.1.239]

Compounds on the reference map, across all species
Acetyl-CoA; Malonyl-CoA; Palmitoyl-CoA; Acyl-[acyl-carrier protein]; Acyl-carrier protein; Hexadecanoic acid; Malonate; Long-chain fatty acid; 3-Oxoacyl-[acyl-carrier protein]; trans-2,3-Dehydroacyl-[acyl-carrier protein]; (9Z)-Octadecenoic acid; Oleoyl-[acyl-carrier protein]; Malonyl-[acyl-carrier protein]; (3R)-3-Hydroxyacyl-[acyl-carrier protein]; Octadecanoic acid; Decanoic acid; Dodecanoic acid; Long-chain acyl-CoA; Acetyl-[acyl-carrier protein]; Octadecanoyl-[acyl-carrier protein]; cis-Dec-3-enoyl-[acp]; But-2-enoyl-[acyl-carrier protein]; (3R)-3-Hydroxybutanoyl-[acyl-carrier protein]; (3R)-3-Hydroxydecanoyl-[acyl-carrier protein]; (3R)-3-Hydroxyoctanoyl-[acyl-carrier protein]; (3R)-3-Hydroxypalmitoyl-[acyl-carrier protein]; (3R)-3-Hydroxytetradecanoyl-[acyl-carrier protein]; Dodecanoyl-[acyl-carrier protein]; Acetoacetyl-[acp]; Butyryl-[acp]; 3-Oxohexanoyl-[acp]; (3R)-3-Hydroxyhexanoyl-[acyl-carrier protein]; trans-Hex-2-enoyl-[acp]; Hexanoyl-[acp]; 3-Oxooctanoyl-[acp]; trans-Oct-2-enoyl-[acp]; Octanoyl-[acp]; 3-Oxodecanoyl-[acp]; trans-Dec-2-enoyl-[acp]; Decanoyl-[acp]; 3-Oxododecanoyl-[acp]; (3R)-3-Hydroxydodecanoyl-[acyl-carrier protein]; trans-Dodec-2-enoyl-[acp]; 3-Oxotetradecanoyl-[acp]; trans-Tetradec-2-enoyl-[acp]; Tetradecanoyl-[acp]; 3-Oxohexadecanoyl-[acp]; trans-Hexadec-2-enoyl-[acp]; Hexadecanoyl-[acp]; Octanoic acid; Tetradecanoic acid; (9Z)-Hexadecenoic acid; 3-Oxostearoyl-[acp]; (3R)-3-Hydroxyoctadecanoyl-[acyl-carrier protein]; (2E)-Octadecenoyl-[acp]; Hexadecenoyl-[acyl-carrier protein]; Long-chain acyl-[acyl-carrier protein]; n-7 Unsaturated acyl-[acyl-carrier protein]

Modules complete in this genome
* beta-Oxidation, acyl-CoA synthesis (M00086)
* Fatty acid biosynthesis, initiation (M00082)
* Fatty acid biosynthesis, elongation (M00083)
* Fatty acid biosynthesis in mitochondria, animals (M00873)

Drugs
* Olumacostat glasaretil (USAN/INN); Firsocostat (USAN/INN); Clesacostat (USAN); Clesacostat tromethamine (USAN); Denifanstat (USAN/INN)

Related pathways
* Citrate cycle (TCA cycle); Fatty acid elongation; Fatty acid degradation; beta-Alanine metabolism; Glycerolipid metabolism; Glycerophospholipid metabolism; Pyruvate metabolism; Lipoic acid metabolism

References
* Salas JJ and Ohlrogge JB. Characterization of substrate specificity of plant FatA and FatB acyl-ACP thioesterases. Arch Biochem Biophys 403:25-34 (2002) doi:10.1016/S0003-9861(02)00017-6
* Zhang YM et al. The application of computational methods to explore the diversity and structure of bacterial fatty acid synthase. J Lipid Res 44:1-10 (2003) doi:10.1194/jlr.R200016-JLR200
* Voelker T and Kinney AJ. VARIATIONS IN THE BIOSYNTHESIS OF SEED-STORAGE LIPIDS. Annu Rev Plant Physiol Plant Mol Biol 52:335-361 (2001) doi:10.1146/annurev.arplant.52.1.335
* Barker GC et al. Novel insights into seed fatty acid synthesis and modification pathways from genetic diversity and quantitative trait Loci analysis of the Brassica C genome. Plant Physiol 144:1827-42 (2007) doi:10.1104/pp.107.096172
* Bowman CE and Wolfgang MJ. Role of the malonyl-CoA synthetase ACSF3 in mitochondrial metabolism. Adv Biol Regul 71:34-40 (2019) doi:10.1016/j.jbior.2018.09.002
* Venkatesan R et al. Insights into mitochondrial fatty acid synthesis from the structure of heterotetrameric 3-ketoacyl-ACP reductase/3R-hydroxyacyl-CoA dehydrogenase. Nat Commun 5:4805 (2014) doi:10.1038/ncomms5805
* Hiltunen JK et al. Mitochondrial fatty acid synthesis--an adopted set of enzymes making a pathway of major importance for the cellular metabolism. Prog Lipid Res 49:27-45 (2010) doi:10.1016/j.plipres.2009.08.001
* Kastaniotis AJ et al. Mitochondrial fatty acid synthesis, fatty acids and mitochondrial physiology. Biochim Biophys Acta Mol Cell Biol Lipids 1862:39-48 (2017) doi:10.1016/j.bbalip.2016.08.011
